A biochemical reaction

Equation
UDPMurNAc(oyl-L-Ala-D-gamma-Glu-L-Lys-D-Ala-D-Ala) + L-Alanyl-tRNA <=> UDP-N-acetylmuramoyl-L-alanyl-gamma-D-glutamyl-N6-(L-alanyl)-L-lysyl-D-alanyl-D-alanine + tRNA(Ala)

Compounds
L-Alanyl-tRNA (C00886, C13H22NO11PR2(C5H8O6PR)n)
tRNA(Ala) (C01635)
UDPMurNAc(oyl-L-Ala-D-gamma-Glu-L-Lys-D-Ala-D-Ala) (C04702, C40H65N9O26P2)
UDP-N-acetylmuramoyl-L-alanyl-gamma-D-glutamyl-N6-(L-alanyl)-L-lysyl-D-alanyl-D-alanine (C04894, C43H70N10O27P2)

Substrate-product pairs
L-Alanyl-tRNA / tRNA(Ala) (RC00055)
UDPMurNAc(oyl-L-Ala-D-gamma-Glu-L-Lys-D-Ala-D-Ala) / UDP-N-acetylmuramoyl-L-alanyl-gamma-D-glutamyl-N6-(L-alanyl)-L-lysyl-D-alanyl-D-alanine (RC00096)

Name of this reaction: L-alanyl-tRNA(Ala):UDP-N-acetylmuramoyl-L-alanyl-D-glutamyl-L-lysyl-D-alanyl-D-alanine N6-alanyltransferase
KEGG reaction R04613

Enzymes
UDP-N-acetylmuramoylpentapeptide-lysine N6-alanyltransferase (EC 2.3.2.10)

Cross-references
RHEA: 12435
